Text mining of the figure suggests these Homo sapiens genes: TNF, CD36, NLRP3, AHR, FYN, FADD, NFAT5, MTOR, ELF3, MAPK14

Caption: Transcriptional regulation of NLRP3 expression. The activation of TLRs by DAMPs, PAMPs, and pro-inflammatory cytokines such as TNF and IL-1β triggers NF-κB activation, which subsequently induces the transcription of the NLRP3 gene. This NF-κB-dependent transcription is mediated by FADD and caspase-8. During IAV infection, NLRP3 transcription is also upregulated via the ERK/c-Jun/AP-1 signaling pathway. In response to α-synuclein, Fyn kinase regulates PKCδ-mediated NF-κB activation, thereby promoting NLRP3 expression. Furthermore, atheroprone flow activates the NLRP3 inflammasome through SREBP2 activation. Under hypertonic stress, NFAT5 functions as a transcription factor to enhance NLRP3 expression. In endothelial cells exposed to high glucose conditions, ELF3 interacts with SET8 to regulate NLRP3 transcription. Conversely, during TCDD exposure, AhR suppresses NLRP3 expression. In models of LPS-induced septic shock and DSS-induced colitis, GSNOR modulates NLRP3 expression by reducing S-nitrosylated MAPK14 levels. Under hypoxic conditions, the accumulation of HIF-1α inhibits NLRP3 transcription by downregulating mTOR signaling and promoting autophagy, particularly in the context of DSS-induced colitis. AhR aryl hydrocarbon receptor, DAMP damage-associated molecular pattern, DSS dextran sodium sulfate, ELF3 transcription factor E74-like factor 3, FADD fas-associated death domain, GSNOR S-nitrosoglutathione reductase, HIF-1α hypoxia-inducible factor 1-alpha, IAV influenza A virus, LPS lipopolysaccharide, MAPK14 mitogen-activated protein kinase 14, mTOR mammalian target of rapamycin, NFAT5 nuclear factor of activated T cells 5, PAMP pattern-associated molecular pattern, PKCδ protein kinase Cδ, RNS reactive nitrogen species, SNO S-nitrosation, SREBP2 sterol regulatory element-binding protein2, TCDD 2,3,7,8-tetrachlorodibenzo-p-dioxin, TLR toll-like receptor, TNF tumor necrosis factor, TNFR tumor necrosis factor receptor
Paper: Updated insights into the molecular networks for NLRP3 inflammasome activation. Seungwha Paik, et al. Cell Mol Immunol. 2025 Apr 30;22(6). PMC12125403, F1
Pathway figure: Transcriptional regulation of NLRP3 expression
